S-adenosylmethioninamine biosynthesis in Caenorhabditis elegans

Class: Amine and polyamine biosynthesis

Sub-pathway: S-adenosylmethioninamine from S-adenosyl-L-methionine
Step 1 of 1: S-adenosylmethionine decarboxylase proenzyme, gene smd-1, UniProt O02655, EC 4.1.1.50
  S-adenosyl-L-methionine + H(+) = S-adenosyl 3-(methylsulfanyl)propylamine + CO2 [RHEA:15981] PMID:9841864, PMID:19762559
  Cofactors: pyruvate
  Function: Essential for biosynthesis of the polyamines spermidine and spermine. Polyamines are essential for cell proliferation and are implicated in cellular processes, ranging from DNA replication to apoptosis.
  Evidence for the pathway: experimental (PMID:9841864)
